phenylethanolaminium (Homo sapiens): relations recorded in HumanCyc
Pathway Commons derived these pairs by rule from the database's reactions. Any PMIDs belong to those reactions, and may not test the pair.

phenylethanolaminium is used to produce N-methylphenylethanolaminium; S-adenosyl-L-homocysteine zwitterion.
phenylethanolaminium reacts with S-adenosyl-L-methionine zwitterion.